Ortholog: Straboviridae DNA helicase
KEGG ortholog K26924

Functional classification
- KEGG Orthology (KO) > Not Included in Pathway or Brite > Unclassified: genetic information processing > Viral proteins
